MiRNA-188-5p can promote EMT by targeting ID4 through the Wnt/Beta‑catenin signaling pathway
MicroRNA-188-5p Promotes Epithelial–Mesenchymal Transition by Targeting ID4 Through Wnt/β‑catenin Signaling in Retinoblastoma. Ming Yang, et al. Onco Targets Ther. 2019;12:10251-10262. PMC6885564, Figure 6

Schematic of the topic. MiRNA-188-5p can promote EMT by targeting ID4 through the Wnt/β‑catenin signaling pathway.

Possible Homo sapiens genes, matched automatically to the figure's text: ID4, WNT5A, CTNNB1, WNT16, WNT4, WNT1, WNT2, WNT3, WNT6, WNT7A, WNT7B, WNT8A, WNT8B, WNT10B, WNT11, WNT2B, WNT9A, WNT9B, WNT10A, WNT5B, WNT3A
